triphenyltin hydroxide
Rattus norvegicus, Comparative Toxicogenomics Database, MeSH C007567

Effects on cell and tissue processes:
- triphenyltin hydroxide results in increased negative regulation of thyroid hormone mediated signaling pathway, in Pituitary Gland, Cell Line, Tumor (PMID 31476497)
- triphenyltin hydroxide inhibits the reaction [Triiodothyronine results in increased positive regulation of thyroid hormone mediated signaling pathway], in Pituitary Gland, Cell Line, Tumor (PMID 31476497)
